L-leucine biosynthesis in Cupriavidus taiwanensis (strain DSM 17343 / BCRC 17206 / CCUG 44338 / CIP 107171 / LMG 19424 / R1) (Ralstonia taiwanensis (strain LMG 19424))

Class: Amino-acid biosynthesis

Sub-pathway: L-leucine from 3-methyl-2-oxobutanoate
Step 1 of 4: 2-isopropylmalate synthase, gene leuA (RALTA_B0072), UniProt B2AHM5, EC 2.3.3.13
  3-methyl-2-oxobutanoate + acetyl-CoA + H2O = (2S)-2-isopropylmalate + CoA + H(+) [RHEA:21524]
  Cofactors: Mg(2+)
  Location: Cytoplasm
  Function: Catalyzes the condensation of the acetyl group of acetyl-CoA with 3-methyl-2-oxobutanoate (2-ketoisovalerate) to form 3-carboxy-3-hydroxy-4-methylpentanoate (2-isopropylmalate).
  Evidence for the pathway: by sequence model
